MNXR148646: 1-Acyl-glycerone-3-phosphate:long-chain-alcohol O-3-phospho-2-oxopropanyltransferase

Reaction: Long-chain acid anion + a 1-O-alkylglycerone 3-phosphate = Long-chain alcohol + Acylglycerone phosphate
Not balanced or not checked.
Compounds:
- Long-chain acid anion (MNXM727345; seedM:cpd12257)
- a 1-O-alkylglycerone 3-phosphate (MNXM741068; chebi:73315), C3H4O6P*, charge -2, SMILES [*]OCC(=O)COP(=O)([O-])[O-]
- Long-chain alcohol (MNXM731262; seedM:cpd11650), CH3O*, charge 0, SMILES [*]C([H])([H])O[H]
- Acylglycerone phosphate (MNXM731567; seedM:cpd12300), C4H4O7P*, charge -2, SMILES [*]C(=O)OCC(=O)COP(=O)([O-])[O-]
EC numbers: 2.5.1.26 (alkylglycerone-phosphate synthase)

The same reaction in each source database:
- ModelSEED rxn06644 (1-Acyl-glycerone-3-phosphate:long-chain-alcohol O-3-phospho-2-oxopropanyltransferase; 1-Acyl-glycerone-3-phosphate:long-chain-alcohol; O-3-phospho-2-oxopropanyltransferase; R04311): Long-chain alcohol + Acylglycerone phosphate = Long-chain acid anion + O-Alkylglycerone phosphate
